Class: G protein-coupled receptor

Members:
PKR1: PROKR1 (prokineticin receptor 1)
PKR2: PROKR2 (prokineticin receptor 2)

Target family: Prokineticin receptors